Nos2
Organism: Mus musculus
Protein name: Nitric oxide synthase, inducible

Ligands in cell-cell communication lists:
Rac1 (Ras-related C3 botulinum toxin substrate 1): listed by Ding 2016
Rac2 (Ras-related C3 botulinum toxin substrate 2): listed by Ding 2016